# PPP1R3C (protein phosphatase 1 regulatory subunit 3C)

Organism: Homo sapiens
Source: PhosphoSitePlus regulatory sites

Modified sites with a known effect (1):
- S33 phosphorylation: MRLCLAHsPPVKSFL | function: protein degradation; ubiquitination; enzymatic activity, inhibited | PMID 19171932

Protein type: Motility/polarity/chemotaxis; Protein phosphatase, regulatory subunit
UniProt: Q9UQK1
